Organism: Homo sapiens
Source: HGNC, mainclass

Members (11):
- ABCB1, ABCB10, ABCB11, ABCB4, ABCB5, ABCB6, ABCB7, ABCB8, ABCB9, TAP1, TAP2

Category: ATP binding cassette subfamily B